PLD and phosphatidic acid in the cell
Design of isoform-selective phospholipase D inhibitors that modulate cancer cell invasiveness. Sarah A Scott, et al. Nat Chem Biol. ;5(2):108-117. PMC3798018, F1

PLD and phosphatidic acid in the cell. (a) PLD signaling pathway from GPCR and receptor tyrosine kinase (RTK) to cellular responses. PA, phosphatidic acid; PC, phosphatidylcholine. (b) Previously published indirect and direct PLD inhibitors.

Automatic matches of the figure's words to Homo sapiens gene names (unchecked): GRB2, RHO, SRC, PLD2, PLD1, LPP, PC, MTOR, TSC2, TSC1, RHEB, NME2
